Pathway: UMP biosynthesis via de novo pathway
Organism: Moorella thermoacetica (strain ATCC 39073 / JCM 9320)

Class: Pyrimidine metabolism

Sub-pathway: (S)-dihydroorotate from bicarbonate
Step 2 of 3: Aspartate carbamoyltransferase catalytic subunit, gene pyrB (Moth_0879), UniProt Q2RK43, EC 2.1.3.2
  carbamoyl phosphate + L-aspartate = N-carbamoyl-L-aspartate + phosphate + H(+) [RHEA:20013]
  Function: Catalyzes the condensation of carbamoyl phosphate and aspartate to form carbamoyl aspartate and inorganic phosphate, the committed step in the de novo pyrimidine nucleotide biosynthesis pathway.
  Evidence for the pathway: by sequence model

Sub-pathway: UMP from orotate
Step 2 of 2: Orotidine 5'-phosphate decarboxylase, gene pyrF (Moth_0883), UniProt Q2RK39, EC 4.1.1.23
  orotidine 5'-phosphate + H(+) = UMP + CO2 [RHEA:11596]
  Evidence for the pathway: by sequence model
